Organism: Escherichia coli
Category: Metabolite Pathway / Metabolic

Description:
The degradation of D-serine begins with the transport of D-serine into the cytosol through a cycA. Once in the cytosol D-serine reacts with ammonia-lyase resulting in the release of a hydrogen ion, water and a 2-aminoprop-2-enoate. This compound in turn reacts spontaneously to produces 2-iminipropanoate. This compound in turn reacts with water and hydrogen ion spontaneously resulting in the release of ammonium and apyruvate.

Steps:
1. Transport: Hydrogen Ion [Periplasmic Space] + D-Serine [Periplasmic Space] => Hydrogen Ion [Cytosol] + D-Serine [Cytosol]; transporter: D-serine/D-alanine/glycine transporter (cycA)
2. D-Serine => L-serine dehydratase 2 (sdaB)
3. L-serine dehydratase 2 (sdaB) => Water + 2-Aminoacrylic acid + Hydrogen Ion
4. 2-Aminoacrylic acid => 2-iminopropanoate; spontaneous
5. Water + 2-iminopropanoate + Hydrogen Ion => Ammonium + Pyruvic acid; spontaneous

Proteins:
D-serine/D-alanine/glycine transporter (cycA, P0AAE1); L-serine dehydratase 2 (sdaB, P30744)

Metabolites:
2-Aminoacrylic acid; 2-iminopropanoate; Ammonium; D-Serine; Hydrogen Ion; Pyruvic acid; Water

References:
PMID 17785472, PMID 1090588, PMID 4574697, PMID 14216615, PMID 14216616, PMID 17088369, PMID 13271312, PMID 12823810, PMID 19674114, PMID 11206551, PMID 11258796, PMID 8385012, PMID 9278503, PMID 16738553

Pathway: D-Serine Degradation (SMP0002113, PW002101)